FBXO11: innate immunity interactions
Curated in InnateDB. Organism: Homo sapiens.

CUL1 interacts with FBXO11 (physical association). affinity chromatography technology, PMID 17098746; affinity chromatography technology, PMID 22113614; affinity chromatography technology, PMID 21145461; anti bait coimmunoprecipitation, PMID 22113614; anti tag coimmunoprecipitation, epithelial cell, embryonic kidney cell line, PMID 21145461; affinity chromatography technology, PMID 23319600
FBXO11 interacts with ELAVL1 (physical association; FBXO11 rna). anti bait coimmunoprecipitation, epithelial cell, cervical cell line, PMID 19322201